Organism: Homo sapiens

Regulation collected from pathway and interaction resources:
- ESR1 (Estrogen receptor) regulates transcription of [this gene product] [HTRIdb; PMID 18414489]
- FOXP3 (Forkhead box protein P3) regulates transcription of [this gene product] [HTRIdb; PMID 20554955]

Target: NSUN5P2
Identifier: Q63ZY6
Protein name: Putative methyltransferase NSUN5C